MNXR206795: reaction in the MetaNetX namespace

Reaction: rosuvastatin-glucuronide [side 1] = rosuvastatin-glucuronide [side 2]
Mass and charge balanced. Transport between compartments.

The same reaction in each source database:
- VMH RSVGLUCt: rosuvastatin-glucuronide [extracellular] => rosuvastatin-glucuronide [cytosol]
- VMH RSVGLUCtex: rosuvastatin-glucuronide [extracellular] => rosuvastatin-glucuronide [periplasm]
